cyperusphenol B
Bos taurus, Comparative Toxicogenomics Database, MeSH C000624219

Cyperusphenol B results in decreased activity of protein:
- ARG1 (PMID 28837342)
